Organism: Rhizobium etli (strain CIAT 652)

Sub-pathway: heme A from heme O
Step 1 of 1: Heme A synthase, gene ctaA (RHECIAT_CH0001634), UniProt B3PVH0, EC 1.17.99.9
  Fe(II)-heme o + 2 A + H2O => Fe(II)-heme a + 2 AH2 [RHEA:63388]
  Cofactors: heme b
  Location: Cell membrane; Multi-pass membrane protein
  Function: Catalyzes the conversion of heme O to heme A by two successive hydroxylations of the methyl group at C8. The first hydroxylation forms heme I, the second hydroxylation results in an unstable dihydroxymethyl group, which spontaneously dehydrates, resulting in the formyl group of heme A.
  Evidence for the pathway: by sequence model

Pathway: heme A biosynthesis (porphyrin-containing compound metabolism) in Rhizobium etli (strain CIAT 652).
